Reaction: L-ornithine (MNXM741175) [side 1] + L-phenylalanine (MNXM741664) [side 2] = L-ornithine (MNXM741175) [side 2] + L-phenylalanine (MNXM741664) [side 1]
Mass and charge balanced. Transport between compartments.

The same reaction in each source database:
- BiGG: Ornithine [cytosol] + L-Phenylalanine [extracellular] = L-Phenylalanine [cytosol] + Ornithine [extracellular]
- VMH: Ornithine [extracellular] + L-phenylalanine [cytosol] => Ornithine [cytosol] + L-phenylalanine [extracellular]

Names: Amino Acid-Polyamine-Organocation (APC)
EC numbers: 2.A.3.8.15
Source identifiers: BiGG r2030, VMH r2030
MetaNetX MNXR105940
